Tetrahydrofolate interconversion in Saccharopolyspora erythraea (strain ATCC 11635 / DSM 40517 / JCM 4748 / NBRC 13426 / NCIMB 8594 / NRRL 2338)

Class: One-carbon metabolism

Member: Formate--tetrahydrofolate ligase, gene fhs (SACE_5619), UniProt A4FL80, EC 6.3.4.3
  (6S)-5,6,7,8-tetrahydrofolate + formate + ATP = (6R)-10-formyltetrahydrofolate + ADP + phosphate [RHEA:20221]
  Evidence for the pathway: by sequence model
Member: Bifunctional protein FolD 1, gene folD1 (SACE_4498), UniProt A4FI92, EC 1.5.1.5, 3.5.4.9
  (6R)-5,10-methylene-5,6,7,8-tetrahydrofolate + NADP(+) = (6R)-5,10-methenyltetrahydrofolate + NADPH [RHEA:22812]
  (6R)-5,10-methenyltetrahydrofolate + H2O = (6R)-10-formyltetrahydrofolate + H(+) [RHEA:23700]
  Evidence for the pathway: by sequence model
Member: Bifunctional protein FolD 2, gene folD2 (SACE_6651), UniProt A4FP42, EC 1.5.1.5, 3.5.4.9
  (6R)-5,10-methylene-5,6,7,8-tetrahydrofolate + NADP(+) = (6R)-5,10-methenyltetrahydrofolate + NADPH [RHEA:22812]
  (6R)-5,10-methenyltetrahydrofolate + H2O = (6R)-10-formyltetrahydrofolate + H(+) [RHEA:23700]
  Evidence for the pathway: by sequence model
